Intracellular demand in Pseudomonas putida KT2440
Subsystem of iJN1463, a genome-scale metabolic model of Pseudomonas putida KT2440. It holds 31 reactions.

Boundary reactions, cytosol, leaves the system: 5'-deoxyribose; S-Adenosyl-4-methylthio-2-oxobutanoate; C100 Medium chain length aliphatic Polyhydroxyalkanote; C100 Medium chain length phenyl Polyhydroxyalkanoate; C101 Medium chain length aliphatic Polyhydroxyalkanote; C120 Medium chain length Polyhydroxyalkanoate; C121 Medium chain length Polylydroxyalkanoate; C121d5 Medium chain length Polyhydroxyalkanoate; C140 Medium chain length Polylydroxyalkanoate; C141 Medium chain length Polyhydroxyalkanoate; C141 Medium chain length Polyhydroxyalkanoate cis 5; C142 Medium chain length Polyhydroxyalkanoate; C40 Medium chain length aliphatic Polyhydroxyalcanoate; C40 Medium chain length acetylthio Polyhydroxyalkanoate; C40 Medium chain length phenyl Polyhydroxyalkanoate; C50 Medium chain length aliphatic Polyhydroxyalkanoate; C50 Medium chaing length phenyl Polyhydroxyalkanoate; C60 Medium chain length aliphatic Polyhydroxyalkanoate; C60 Medium chain length acetylthio Polyhydroxyalkanoate; C60 Medium chaing length phenyl Polyhydroxyalkanoate; C70 Medium chain length aliphatic Polyhydroxyalkanoate; C70 Medium chain length phenyl Polyhydroxyalkanoate; C80 Medium chain length aliphatic Polyhydroxyalkanoate; C80 Medium chain length phenyl Polyhydroxyalkanoate; C90 Medium chain length aliphatic Polyhydroxyalkanoate; C90 Medium chain length phenyl Polyhydroxyalkanoate; N-acetylmuramate 6-phosphate; Polyphosphate 50; N-Acetyl-D-glucosamine; 1,2-Dioxopropanoic acid; Tripeptide derivated from pqq biosynthesis.